phenylalanine degradation I (aerobic)

Organism: Homo sapiens
Source: HumanCyc (Pathway Commons 12) PHENYLALANINE-DEG1-PWY

phe degradation involves its initial hydroxylation to tyr by cplx-7067. This is followed by degradation of tyr by an organism-specific pathway, such as that shown in the pathway link above. cplx-7067 is the rate-limiting step in this entire pathway (in (PMID 11718561)). Its cofactor, tetrahydrobiopterin, is regenerated from cpd-5881 via 7,8-dihydrobiopterin, by the enzymes cplx-7068 and cplx-7069. These three enzymes together form the phenylalanine hydroxylating system. The cplx-7067 enzyme has been well characteriaed mechanistically and structurally in humans (PMID 14640675). Formation of L-tyrosine by phenylalanine hydroxylase also leads to the biosynthesis of catecholamines, as shown in MetaCyc pathway catecholamine biosynthesis. A deficiency of phenylalanine hydroxylase in humans causes the majority of cases of the inherited metabolic disorder phenylketonuria.
PMID: 14640675

Steps in order, forming a cycle whose starting point here is arbitrary:

Step 1. L-phenylalanine + tetrahydrobiopterin + oxygen → L-tyrosine + 4alpha-hydroxy-tetrahydrobiopterin
Phenylalanine hydroxylase catalyzes the oxidation of phenylalanine to tyrosine. A deficiency of phenylalanine hydroxylase in humans causes the majority of cases of the inherited metabolic disorder phenylketonuria (PMID 9637722). Regulation by substrate L-phenylalanine (an allosteric activator), electron donor tetrahydrobiopterin (a negative effector), and serine phosphorylation, has been studied for the tetrameric, recombinant human enzyme expressed in Escherichia coli (PMID 12603331). The catalytic mechanism of the human enzyme has also been studied (PMID 15917086).
Reaction: O2 + tetrahydrobiopterin + phe => 4alpha-hydroxy-tetrahydrobiopterin + tyr
Compartment: cytosol
Catalyst: PAH | PAH with cofactor tetrahydrobiopterin; activated by phe (EC 1.14.16.1)
Where:
  tetrahydrobiopterin: any of L-erythro-5,6,7,8-tetrahydrobiopterin
  4alpha-hydroxy-tetrahydrobiopterin = 4a-hydroxy-L-erythro-5,6,7,8-tetrahydrobiopterin
  PAH (as a complex) = complex of 4 PAH
PMID: 3298976
Next: step 2

Step 2. 4alpha-hydroxy-tetrahydrobiopterin → 7,8-dihydrobiopterin + H2O
This is a bifunctional protein that serves as a metabolic enzyme, as well as a mammalian transcriptional coactivator. It catalyzes the dehydration of 4α-hydroxy-tetrahydrobiopterin to biopterin (quinoid dihydrobiopterin), and functions as a dimerization cofactor for hepatocyte nuclear factor 1α, a liver-specific transcription factor. A deficiency of this enzyme is associated with hyperphenylalaninemia ( (PMID 1465414) and in (PMID 8618906, 7763270, 8897596). The Km value given here is for the nautral substrate 4α-hydroxy-tetrahydrobiopterin. It was determined for the purified recombinant human enzyme expressed in Escherichia coli. The enzyme showed non-Michaelis-Menten, sigmoid kinetics with a Hill coefficient of 1.8 (PMID 8618906).
Reaction: 4alpha-hydroxy-tetrahydrobiopterin => H2O + 7,8-dihydrobiopterin
Compartment: cytosol
Catalyst: DCoH | PHS 2 (PCBD2) | DCoH (PCBD1) [cytoplasm] (EC 4.2.1.96)
Where:
  7,8-dihydrobiopterin: any of L-threo-7,8-dihydrobiopterin, L-erythro-7,8-dihydrobiopterin
  DCoH = complex of 4 DCoH (PCBD1)
PMID: 8444860
Next: step 3

Step 3. 7,8-dihydrobiopterin + NADH + H+ → tetrahydrobiopterin + NAD+
This enzyme catalyzes the NADH-mediated reduction of biopterin (quinoid dihydrobipoterin) to tetrahydrobiopterin. A deficiency of this enzyme leads to hyperphenylalaninemia. Active recombinant enzyme has been expressed in COS cells and in Escherichia coli (PMID 3033643, 2673215).
Reaction: NADH + H+ + 7,8-dihydrobiopterin => tetrahydrobiopterin + NAD+
Compartment: cytosol
Catalyst: HDHPR (QDPR) | HDHPR; inhibited by Hg2+; inhibited by Co2+; inhibited by 5,5'-dithio-bis-2-nitrobenzoate; inhibited by p-chloromercuribenzoate (EC 1.5.1.-)
Where:
  HDHPR = complex of 2 HDHPR (QDPR)
  Hg2+ = mercury(2+)
  5,5'-dithio-bis-2-nitrobenzoate = dithionitrobenzoic acid
  p-chloromercuribenzoate = p-chloromercuribenzoic acid
PMID: 7317032
Next: step 1

Genes (4): PAH, PCBD1, PCBD2, QDPR